Molecular mechanisms of apoptosis pathway activation
Cell death in tumor microenvironment: an insight for exploiting novel therapeutic approaches. Wenxin Wang, et al. Cell Death Discov. 2025;11(NA). PMC11894105, F2

The extrinsic pathway is the binding of various cytokines including TNF-α, TRAIL and CD95 to their respective receptors, and the death receptors have a death domain for recruiting downstream adaptor proteins (FADD,TRADD) and pro-caspase 8 to form a death inducing signaling complex, which leads to the activation of caspase-8 and further activates caspase3 and caspase 7.The intrinsic pathway is activated by various stresses and induces transcription and translation of pro-apoptotic members of the BCL-2 family, which binds to Bcl-2, Bcl-XL, Mcl-1, and release BAK and BAX, which then assemble to form complexes that lead to MOMP and the release of apoptotic factors cytochrome c and Smac. Smac is able to relieve the restriction of caspase by XIAP, and cytochrome c binds to the cell membrane protein APAF1 to form an apoptotic complex (apoptosome) and activate caspase 9

Candidate Homo sapiens genes, from OCR of the figure and alias matching: FAS, TRADD, FADD, BID, BAX, XIAP
